An enzyme

[Reaction]
* L-alanine + (5-formylfuran-3-yl)methyl phosphate = pyruvate + [5-(aminomethyl)furan-3-yl]methyl phosphate

[Reactions in KEGG]
* (5-Formylfuran-3-yl)methyl phosphate + L-Alanine <=> [5-(Aminomethyl)furan-3-yl]methyl phosphate + Pyruvate (R11038)

[Substrates]
* L-alanine; (5-formylfuran-3-yl)methyl phosphate

[Products]
* pyruvate; [5-(aminomethyl)furan-3-yl]methyl phosphate

[Pathways]
* Methane metabolism (map00680)
* Metabolic pathways (map01100)

Name of this enzyme: (5-formylfuran-3-yl)methyl phosphate transaminase
EC 2.6.1.108
Class: Transferases > Transferring nitrogenous groups > Transaminases
Systematic name: L-alanine:(5-formylfuran-3-yl)methyl phosphate aminotransferase
Also called: mfnC (gene name); [5-(hydroxymethyl)furan-3-yl]methyl phosphate transaminase

[Comment]
* A pyridoxal 5'-phosphate protein. The enzyme, characterized from the archaebacterium Methanocaldococcus jannaschii, participates in the biosynthesis of the cofactor methanofuran. Requires pyridoxal 5'-phosphate.

[Orthologs]
* (5-formylfuran-3-yl)methyl phosphate transaminase (mfnC, K19793)

[History]
* EC 2.6.1.108 created 2015

[References]
* Miller D et al. Biosynthesis of the 5-(Aminomethyl)-3-furanmethanol moiety of methanofuran. Biochemistry 53:4635-47 (2014) PMID:24977328
